CRAT: pathway-derived functional interactions
Reactome functional interaction network. Organism: Homo sapiens.

CRAT is functionally linked, without direction, to [same complex, shared input] PEX10, PEX12, PEX13, PEX14, PEX2, PEX5.